Curated chemical-gene interactions, Comparative Toxicogenomics Database
Organism: Oryctolagus cuniculus

The compound affects the localization of protein:
- NR3C1 (PMID 15684812)

Compound: prednisolone acetate (MeSH C009935)
